SARDH (Homo sapiens): relations recorded in KEGG
The pairs below are inferred automatically from reactions and complexes. Any citations are for those, not for the pair itself.

SARDH catalyses a step that follows the step catalysed by AOC1; CAT; CYP2D6; DDO; GLDC; SUOX.
SARDH catalyses a step that precedes the step catalysed by GARS1 [PMID 10444331, 12690580, 22825317]; GPX6.